Automatic matches of the figure's words to Homo sapiens gene names (unchecked): TRAF3, TANK, TBK1, MAVS

Caption: Filoviruses enter the host cell via micropinocytosis and escape the endosome (depicted as a circle containing a virus). The viral genome escapes into the cytoplasm where replication reactions occur. Products of viral RNA synthesis, which may include RNAs with dsRNA features (depicted) and RNA with 5′-triphosphates are recognized by RIG-I or MDA5. This, aided by host protein PACT, activates RIG-I or MDA5 signaling and stimulates a signaling pathway that leads to activation of kinases IKKε and TBK1. These phosphorylate interferon regulator factors 3 or 7 (IRF3/7) which then dimerize, move to the nucleus and contribute to IFN-α/β gene expression. VP35 can bind to dsRNA, can block PACT activation of RIG-I and can prevent IKKε and TBK1 phosphorylation of IRF-3 and IRF-7.
Paper: Innate Immune Evasion by Filoviruses. Christopher F. Basler. Virology. ;0:122-130. PMC4424075, F2
Pathway figure: Innate Immune Evasion by Filoviruses
